iUMN146_1321: Transport; Inner Membrane
Organism: Escherichia coli UM146
7 reactions and 1 gene.

reaction | equation | compartment | EC | gene rule | PMID
CYNTt2pp: Cyanate transport via proton symport (periplasm) | Cyanate [periplasm] + H+ [periplasm] => Cyanate [cytosol] + H+ [cytosol] | several | - | - | -
MMETt2pp: S-methylmethionine permease (periplasm) | H+ [periplasm] + S-Methyl-L-methionine [periplasm] => H+ [cytosol] + S-Methyl-L-methionine [cytosol] | several | - | - | -
MANGLYCptspp: 2-O-alpha-mannosyl-D-glycerate transport via PEP:Pyr PTS (periplasm) | 2(alpha-D-Mannosyl)-D-glycerate [periplasm] + Phosphoenolpyruvate [cytosol] => 2(alpha-D-Mannosyl-6-phosphate)-D-glycerate [cytosol] + Pyruvate [cytosol] | several | - | - | -
HCINNMt2rpp: 3-hydroxycinnamic acid transport via proton symport, reversible (periplasm) | 3-hydroxycinnamic acid [periplasm] + H+ [periplasm] <=> 3-hydroxycinnamic acid [cytosol] + H+ [cytosol] | several | - | - | -
PSCLYSt2pp: Psicoselysine transport via proton symport (periplasm) | H+ [periplasm] + Psicoselysine [periplasm] => H+ [cytosol] + Psicoselysine [cytosol] | several | - | - | -
INDOLEt2pp: Indole transport via proton symport, irreversible (periplasm) | H+ [cytosol] + Indole [cytosol] => H+ [periplasm] + Indole [periplasm] | several | - | UM146_15045 | -
HPPPNt2rpp: 3-(3-hydroxyphenyl)propionate transport via proton symport, reversible (periplasm) | 3-(3-hydroxy-phenyl)propionate [periplasm] + H+ [periplasm] <=> 3-(3-hydroxy-phenyl)propionate [cytosol] + H+ [cytosol] | several | - | - | -